# Potassium voltage-gated channel regulatory subunits
Organism: Homo sapiens
Source: HGNC, mainclass

Members (14):
1. DPP10, DPP6, KCNAB1, KCNAB2, KCNAB3, KCNE1, KCNE2, KCNE3, KCNE4, KCNE5, KCNIP1, KCNIP2, KCNIP3, KCNIP4